Reaction: NADH + H(+) + LONG-CHAIN-KETONE = Secondary-Alcohols + NAD(+)
Mass and charge balanced.

The same reaction in each source database:
- ModelSEED: NAD + Secondary-Alcohols = NADH + H+ + LONG-CHAIN-KETONE

Names: alcohol dehydrogenase; ADH; NAD-dependent alcohol dehydrogenase; NAD-specific aromatic alcohol dehydrogenase; NADH-alcohol dehydrogenase; NADH-aldehyde dehydrogenase; RXN-12448.c; alcohol dehydrogenase (NAD); alcohol:NAD+ oxidoreductase; aldehyde reductase; aliphatic alcohol dehydrogenase; ethanol dehydrogenase; primary alcohol dehydrogenase; yeast alcohol dehydrogenase
EC numbers: 1.1.1.1 (alcohol dehydrogenase)
Source identifiers: ModelSEED rxn22912
MetaNetX MNXR176427
